MNXR204043: reaction in the MetaNetX namespace

Reaction: 5-hydroxy-fluvastatin-glucuronide [side 1] = 5-hydroxy-fluvastatin-glucuronide [side 2]
Mass and charge balanced. Transport between compartments.
Compounds:
- 5-hydroxy-fluvastatin-glucuronide (MNXM1581253; vmhM:5ohfvsglu), C30H32FNNaO11, charge -1, SMILES CC(C)N1C2=C(C=C(OC3OC(C(=O)[O-])C(O)C(O)C3O)C=C2)C(C2=CC=C(F)C=C2)=C1C=CC(O)CC(O)CC(=O)[O-].[Na+]

The same reaction in each source database:
- VMH 5OHFVSGLUitr: 5-hydroxy-fluvastatin-glucuronide [cytosol] => 5-hydroxy-fluvastatin-glucuronide [endoplasmic reticulum]
- VMH 5OHFVSGLUt: 5-hydroxy-fluvastatin-glucuronide [extracellular] => 5-hydroxy-fluvastatin-glucuronide [cytosol]
- VMH 5OHFVSGLUtev: 5-hydroxy-fluvastatin-glucuronide [cytosol] => 5-hydroxy-fluvastatin-glucuronide [extracellular]
- VMH 5OHFVSGLUtex: 5-hydroxy-fluvastatin-glucuronide [extracellular] => 5-hydroxy-fluvastatin-glucuronide [periplasm]
